AGAP5 (Homo sapiens): relations recorded in Comparative Toxicogenomics Database

AGAP5 is affected by acrylamide [PMID 32763439]; cadmium atom [PMID 24376830, 35301059].